# AKT1 (AKT serine/threonine kinase 1) (part 1 of 7)

Organism: Homo sapiens
Source: CollecTRI2
Regulator class: candidate transcription cofactor
Content: signed links from curated resources and from text mining of abstracts (ExTRI2); counts in brackets are statements of an increase or a decrease

Activated targets (1670):
- ABCA3 (ATP binding cassette subfamily A member 3): ExTRI2 (2 up, 0 down); PMID 18096869
- ABCB1: ExTRI2 (71 up, 21 down); PMID 32805372, 24888374, 34162560, 27486760, 22245726, 29779087, 29800725, 25635866 and 70 more
- ABCB4: ExTRI2 (2 up, 0 down); PMID 14622133
- ABCB6: ExTRI2 (2 up, 0 down); PMID 35538494, 26673993
- ABCC1 (ATP binding cassette subfamily C member 1 (ABCC1 blood group)): ExTRI2 (19 up, 6 down); PMID 28762597, 32805372, 17215852, 28417539, 26984633, 32779800, 26063481, 22445357 and 13 more
- ABCC4: ExTRI2; PMID 32738450
- ABCC5 (ATP binding cassette subfamily C member 5): ExTRI2; PMID 34768109
- ABCC8: ExTRI2; PMID 37848729
- ABCC9: ExTRI2 (2 up, 0 down); PMID 25576887, 25064694
- ABCD1: ExTRI2; PMID 38037454
- ABCG2: ExTRI2 (26 up, 6 down); PMID 33773562, 30664164, 15843490, 29039601, 24603487, 25479544, 4047098, 23144836 and 30 more
- ABI3BP: ExTRI2; PMID 23666637, 19994723
- ABTB1: ExTRI2; PMID 35111848
- ACAN (aggrecan): ExTRI2 (7 up, 0 down); PMID 19711351, 36222195, 24286347, 24946212, 26571160, 18675921, 29636866
- ACAT1: ExTRI2; PMID 25533470
- ACAT2: ExTRI2 (2 up, 0 down); PMID 28770546
- ACBD3: ExTRI2; PMID 34332983
- ACE2: ExTRI2 (4 up, 2 down); PMID 36335375, 35277472, 29516284, 8014085, 35337139, 25550859
- ACHE: ExTRI2 (3 up, 7 down); PMID 29675901, 17213958, 21377978, 26374551, 22226506
- ACIN1: ExTRI2 (3 up, 0 down); PMID 19615784, 16177823, 27308482
- ACKR3: ExTRI2 (4 up, 0 down); PMID 20869949, 32366833, 23599431, 29152123
- ACLY: ExTRI2 (13 up, 0 down); PMID 29415885, 29296215, 34284405, 31996678, 35836951, 26039450, 36562384, 12107176 and 9 more
- ACOD1: ExTRI2; PMID 35169125
- ACSL3: ExTRI2; PMID 37920878
- ACSS3: ExTRI2; PMID 37920878
- ACTA1: ExTRI2 (20 up, 4 down); PMID 24563318, 23639457, 24528651, 29116196, 23290651, 15047866, 30908581, 32553076 and 12 more
- ACTA2: ExTRI2 (8 up, 2 down); PMID 30146725, 24106278, 24940423, 32076626, 34349085, 37680723, 31750010
- ACTG1: ExTRI2 (2 up, 0 down); PMID 38178023
- ACTG2: ExTRI2 (3 up, 1 down); PMID 25970154, 28713274, 27111285, 28658504
- ADAM10: ExTRI2 (5 up, 0 down); PMID 29180109, 33535178, 37722967
- ADAM12: ExTRI2 (2 up, 0 down); PMID 16139919, 21986939
- ADAM17: ExTRI2 (8 up, 3 down); PMID 22705645, 35681431, 15197174, 23389627, 26175156, 21203579, 36769125, 21480393 and 3 more
- ADAM28: ExTRI2 (2 up, 0 down); PMID 26340916, 29882245
- ADAMDEC1: ExTRI2; PMID 35178875
- ADAMTS4: ExTRI2 (3 up, 1 down); PMID 17208315, 32330138, 23438438
- ADAMTS5 (ADAM metallopeptidase with thrombospondin type 1 motif 5): ExTRI2; PMID 37758057
- ADAMTS9: ExTRI2; PMID 30217729
- ADD1: ExTRI2; PMID 31399647
- ADGRB1: ExTRI2; PMID 19217291, 17960134
- ADIG: ExTRI2; PMID 29680740
- ADIPOQ: ExTRI2 (8 up, 7 down); PMID 26812237, 20980258, 31012948, 35819460, 19608012, 15351728, 16311098, 32652892 and 5 more
- ADIPOR2: ExTRI2; PMID 35351872
- ADM: ExTRI2; PMID 32184393
- ADNP: ExTRI2; PMID 33240802
- ADRA1B: ExTRI2; PMID 9794239
- AEBP1: ExTRI2; PMID 24201813
- AFG3L2: ExTRI2; PMID 36786711
- AFP: ExTRI2 (3 up, 0 down); PMID 25822740, 27925189
- AGER: ExTRI2 (6 up, 0 down); PMID 21807062, 35331184, 25956731, 23846419, 36168130
- AGFG1: ExTRI2; PMID 17274760
- AGK: ExTRI2 (2 up, 0 down); PMID 25960215
- AGR2: ExTRI2 (3 up, 0 down); PMID 23354592, 34216690, 28408318
- AGT: ExTRI2; PMID 28521397, 27774650
- AGTR1: ExTRI2 (3 up, 1 down); PMID 21670418, 30770724, 20231290
- AIF1: ExTRI2; PMID 31545432
- AIM2: ExTRI2; PMID 34710506
- AK6: ExTRI2; PMID 16328002
- AKR1B1: ExTRI2; PMID 17640564, 28468042
- AKT1S1: ExTRI2 (17 up, 3 down); PMID 22490886, 18381444, 12524439, 24347388, 21906675, 28674187, 20137932, 28978182 and 31 more
- AKT2: ExTRI2 (8 up, 2 down); PMID 21303257, 20932888, 17372934, 36646159, 32909215, 15805282, 35982907, 36919849 and 6 more
- AKT3: ExTRI2 (6 up, 3 down); PMID 27297869, 32326855, 36450891, 17372934, 32909215, 35982907, 31293179, 15805282 and 5 more
- ALB: ExTRI2 (9 up, 1 down); PMID 26668316, 23727642, 33988813, 21245083, 26465605, 33692853, 38133385, 25253241 and 2 more
- ALCAM: ExTRI2 (2 up, 0 down); PMID 21508219, 27494849
- ALDH1A1: ExTRI2 (4 up, 0 down); PMID 24736969, 35981570, 26256949, 25031716
- ALDH1A3: ExTRI2; PMID 35831872, 37947601
- ALDOA: ExTRI2; PMID 32985258
- ALDOB: ExTRI2; PMID 28007970
- ALK: ExTRI2; PMID 27424178
- ALOX5: ExTRI2 (5 up, 0 down); PMID 25954132, 33664584, 10934206
- ALPP (alkaline phosphatase, placental): ExTRI2 (4 up, 2 down); PMID 20088406, 24726444, 29391778, 21082206, 30421162, 37774945
- ANG: ExTRI2 (6 up, 2 down); PMID 35931736, 16971483, 19258415, 29190616, 21743803, 20056911, 23409128, 36447569
- ANGPT1: ExTRI2 (6 up, 0 down); PMID 22922221, 35931736, 25888524, 30086801, 24939171, 23765731, 15242771, 29387247
- ANGPTL4: ExTRI2 (4 up, 0 down); PMID 29928895, 28560449
- ANGPTL8: ExTRI2 (6 up, 0 down); PMID 31470507, 28717133, 30003931
- ANKRD2: ExTRI2; PMID 20442316, 21737686
- ANLN: ExTRI2; PMID 21343675, 16357138, 33757382
- ANXA1: ExTRI2 (2 up, 1 down); PMID 32894039, 27012521, 36786694
- ANXA2: ExTRI2 (3 up, 0 down); PMID 35850813, 20847146, 31894281, 29462818
- ANXA5: ExTRI2; PMID 29520611
- AOX1: ExTRI2; PMID 30662304, 35331184
- AP1G1: ExTRI2; PMID 31002129
- APEX1: ExTRI2 (2 up, 0 down); PMID 27698937, 16139227, 25378165, 32124937
- APLNR: ExTRI2 (2 up, 0 down); PMID 32687618, 24966188
- APOB: ExTRI2 (2 up, 1 down); PMID 14767876, 19273907, 26456051
- APOE: ExTRI2 (2 up, 0 down); PMID 15627653, 17548887
- APOL1 (apolipoprotein L1): ExTRI2; PMID 36208271
- APOL6: ExTRI2; PMID 36208271
- APOM: ExTRI2 (2 up, 0 down); PMID 34418885
- APP: ExTRI2 (7 up, 1 down); PMID 36155520, 33958632, 28659580, 31156159, 34323745, 28961505, 33804171, 25293506 and 4 more
- AQP2: ExTRI2; PMID 25520007, 36756085, 21468198
- AQP3: ExTRI2 (5 up, 1 down); PMID 28813533, 36133400, 24331633, 23165320, 25777259, 38051132, 24685565, 36558058
- AQP4: ExTRI2 (6 up, 3 down); PMID 34942314, 32664509, 33392188, 38074810, 32933011, 29956781, 28402976, 37817209 and 1 more
- AQP5: ExTRI2 (3 up, 1 down); PMID 26679484, 32046116, 26350009
- AQP7: ExTRI2 (2 up, 0 down); PMID 37879294, 24685565
- AQP8 (aquaporin 8): ExTRI2; PMID 33189845
- AR: ExTRI2 (25 up, 19 down); PMID 15788644, 23701950, 21317204, 17896924, 11404460, 12621049, 11971763, 14683476 and 35 more
- ARC: ExTRI2 (4 up, 0 down); PMID 19301428, 31264208
- AREG: ExTRI2 (3 up, 0 down); PMID 26453611, 27765922, 30406874
- ARG1 (arginase 1): ExTRI2 (6 up, 0 down); PMID 31891674, 35434013, 33010277, 28292218, 34189964, 30348950
- ARHGEF12: ExTRI2; PMID 34650915
- ARHGEF16: ExTRI2; PMID 25239188
- ARHGEF2: ExTRI2; PMID 23462102, 28666462
- ARHGEF7 (Rho guanine nucleotide exchange factor 7): ExTRI2; PMID 17219408
- ARID1A: ExTRI2 (2 up, 1 down); PMID 36811690, 28860825, 29581767
- ARPIN: ExTRI2 (2 up, 0 down); PMID 26235381, 28186323
- ARRB1: ExTRI2 (2 up, 1 down); PMID 32184622, 30365090, 33129195
- ARRB2 (arrestin beta 2): ExTRI2; PMID 35788718
- ARRDC3: ExTRI2; PMID 32634127
- ASCL1: ExTRI2 (6 up, 0 down); PMID 19651067, 19588205, 30771509, 19549840, 30578789
- ASF1B (anti-silencing function 1B histone chaperone): ExTRI2; PMID 30777326
- ASIC1: ExTRI2 (2 up, 0 down); PMID 30938088, 22553040
- ASNS: ExTRI2 (2 up, 0 down); PMID 29316436, 37205388, 27764698
- ASPH: ExTRI2 (4 up, 0 down); PMID 17156427, 35625605, 29242853, 21150341, 26029741, 18478238
- ATAD2: ExTRI2 (2 up, 0 down); PMID 35504332, 31186081
- ATF3: ExTRI2 (3 up, 3 down); PMID 37737020, 28210955, 28662101, 21191795, 36565919, 16489044, 16286461
- ATF4 (activating transcription factor 4): ExTRI2 (2 up, 0 down); PMID 28188284, 35963851
- ATF5: ExTRI2 (2 up, 0 down); PMID 21715304, 33640883
- ATG10: ExTRI2; PMID 29101804
- ATG4B: ExTRI2; PMID 29165041
- ATG5: ExTRI2 (7 up, 4 down); PMID 36853430, 30228064, 29603367, 32236599, 28408137, 29484437, 21901288, 34368122 and 4 more
- ATG7: ExTRI2 (4 up, 3 down); PMID 30310136, 28408137, 33834692, 30840871, 23474308, 36495698, 29593330, 35002405
- ATOH8: ExTRI2; PMID 32000836
- ATP2A2: ExTRI2 (7 up, 0 down); PMID 32489586, 13129932, 25880554, 27240156, 29179218, 34884213
- ATP2A3: ExTRI2; PMID 33427050
- ATP6AP2: ExTRI2 (3 up, 0 down); PMID 23734002
- ATP6V0D2: ExTRI2 (2 up, 0 down); PMID 32409581
- ATXN2L: ExTRI2 (2 up, 0 down); PMID 30787271
- ATXN3: ExTRI2; PMID 36688618
- AURKA: ExTRI2 (6 up, 3 down); PMID 18670641, 34002003, 23934627, 38191531, 34131100, 25395580, 27793005, 29568394 and 3 more
- AURKB: ExTRI2 (7 up, 1 down); PMID 23934627, 23352504, 34301793, 29568394
- AVP: ExTRI2 (2 up, 1 down); PMID 30677238, 26746861
- AXL: ExTRI2 (2 up, 1 down); PMID 32456793, 25327287, 29551771, 28720772, 25568334, 24984960, 28642170, 36450791 and 1 more
- B3GALT4: ExTRI2; PMID 36284313
- BAD: ExTRI2; PMID 19328472, 21444773, 18640270, 17720772
- BAG3: ExTRI2 (5 up, 0 down); PMID 29441908, 30881494
- BAIAP2: ExTRI2; PMID 19193906, 17664349, 12376551
- BAK1: ExTRI2 (3 up, 3 down); PMID 33758618, 34294680, 29626488, 25132654, 27082059
- BARD1: ExTRI2 (2 up, 0 down); PMID 29686231, 31911861
- BCAR1: ExTRI2; PMID 34922945
- BCL10: ExTRI2 (2 up, 0 down); PMID 20235165, 16280327
- BCL2 (BCL2 apoptosis regulator): ExTRI2 (243 up, 42 down); PMID 17725107, 31317026, 10753867, 18785877, 30175868, 24375547, 24880064, 11139588 and 356 more
- BCL2A1: ExTRI2 (5 up, 0 down); PMID 16926151, 12717428, 36524001, 29689497, 22311672
- BCL2L1: ExTRI2 (97 up, 7 down); PMID 25225677, 12393747, 14633695, 18789402, 15882775, 28938696, 18755736, 27767186 and 114 more
- BCL2L12: ExTRI2 (2 up, 0 down); PMID 35731168, 26260387
- BCL3: ExTRI2 (2 up, 1 down); PMID 20471052, 28689659
- BCL9: ExTRI2; PMID 31112718
- BCRP1: ExTRI2 (3 up, 0 down); PMID 33912444, 32992085, 31486493
- BDNF: ExTRI2 (43 up, 7 down); PMID 23644141, 24303055, 30189852, 31323191, 37066940, 33745117, 27252349, 31555122 and 45 more
- BGLAP (bone gamma-carboxyglutamate protein): ExTRI2 (9 up, 1 down); PMID 23206708, 25470129, 22952236, 24726444, 23617625, 26390889, 35445030, 30421162 and 1 more
- BGN (biglycan): ExTRI2 (2 up, 0 down); PMID 21913799
- BHLHA15: ExTRI2; PMID 36168636
- BIRC2: ExTRI2 (10 up, 0 down); PMID 12888921, 17390018, 29769618, 16912191, 15242757, 12672057, 15995629, 24401154 and 2 more
- BIRC3: ExTRI2 (13 up, 0 down); PMID 15339911, 24314248, 32194701, 21325633, 29769618, 12888921, 20959404, 16926151 and 8 more
- BIRC5: ExTRI2 (20 up, 2 down); PMID 14963002, 20074638, 30984342, 37868708, 19411632, 11310826, 24165223, 30127937 and 16 more
- BIRC6: ExTRI2; PMID 36200270
- BIRC7: ExTRI2 (2 up, 1 down); PMID 22408435, 25117814, 35542453
- BLM: ExTRI2; PMID 31210839
- BMAL1: ExTRI2 (2 up, 1 down); PMID 31836786, 37951850, 20049328, 27576939
- BMI1: ExTRI2 (9 up, 0 down); PMID 27225481, 21305053, 24143385, 29080395, 31696468, 28425986, 31244991, 27057280 and 5 more
- BMP2: ExTRI2 (24 up, 1 down); PMID 23505566, 12084724, 18942118, 18495116, 23206708, 19009553, 27040945, 20232298 and 9 more
- BMPR1A: ExTRI2; PMID 27398155, 32721050
- BPTF: ExTRI2; PMID 37170211
- BRCA1: ExTRI2 (5 up, 0 down); PMID 29686231, 21406404, 20085797, 17428466, 30612403
- BRD4: ExTRI2; PMID 30308485
- BRF1: ExTRI2; PMID 28688178
- BSG: ExTRI2 (7 up, 0 down); PMID 33490072, 26208479, 27186413, 32775012, 21532623, 32368402, 26356761, 26925795
- BTC: ExTRI2; PMID 30183321, 35846125
- BTN1A1: ExTRI2 (3 up, 0 down); PMID 21915327
- BUB1 (BUB1 mitotic checkpoint serine/threonine kinase): ExTRI2; PMID 26608463
- BUB1B: ExTRI2; PMID 26608463
- C16orf82: ExTRI2; PMID 31127190
- C5AR1: ExTRI2 (3 up, 0 down); PMID 21501163, 32638512, 37323177, 24814708
- CALCA: ExTRI2 (3 up, 0 down); PMID 32276265, 22673132, 22742729
- CALD1: ExTRI2 (2 up, 0 down); PMID 15345487, 12535643
- CALM3: ExTRI2; PMID 36243854
- CALR: ExTRI2; PMID 26307067
- CAMK2G: ExTRI2; PMID 31857698
- CAPN6: ExTRI2 (2 up, 0 down); PMID 21255642
- CASP1: ExTRI2 (2 up, 1 down); PMID 36816288, 35101458, 35799788
- CAST: ExTRI2; PMID 19723289
- CAV1: ExTRI2 (14 up, 8 down); PMID 23280667, 20082134, 24251870, 23339737, 23580232, 24955034, 27653874, 29211809 and 12 more
- CAV3: ExTRI2; PMID 17418092
- CBLB: ExTRI2 (3 up, 2 down); PMID 29109121, 33419766, 37722527, 23586039, 21837364
- CBR1: ExTRI2 (4 up, 2 down); PMID 31624724, 32621953, 21926111, 19638428, 20632471
- CBX4: ExTRI2; PMID 34458005
- CCAT1: ExTRI2 (2 up, 0 down); PMID 31945315
- CCDC88A: ExTRI2 (5 up, 1 down); PMID 27666957, 23886629, 22974978, 29022321, 22755556, 27919290, 16139227, 36428781 and 17 more
- CCL11: ExTRI2 (3 up, 0 down); PMID 26557022, 26765337
- CCL15: ExTRI2 (4 up, 0 down); PMID 20016943, 17460049
- CCL17: ExTRI2; PMID 26924089
- CCL2: ExTRI2 (54 up, 5 down); PMID 26488172, 21855541, 24269812, 33062718, 18802016, 22218715, 31781676, 29288710 and 49 more
- CCL20: ExTRI2 (9 up, 1 down); PMID 23118497, 35916017, 17548655, 21029417, 24033914, 22425737, 22240809, 26765337 and 2 more
- CCL22: ExTRI2 (2 up, 1 down); PMID 33710805, 27775051, 34678217, 29218605
- CCL3: ExTRI2 (10 up, 0 down); PMID 24009857, 26898421, 19302485, 21298000, 25628928, 17979996, 26782821, 24989845 and 1 more
- CCL4: ExTRI2 (3 up, 0 down); PMID 24009857, 24370436, 21463602
- CCL5: ExTRI2 (16 up, 5 down); PMID 24714064, 15781227, 24658403, 28380429, 22904301, 24777404, 24244375, 24225433 and 5 more
- CCL7: ExTRI2; PMID 16978723
- CCL8: ExTRI2 (3 up, 1 down); PMID 23418602, 31229524, 33741452
- CCN2: ExTRI2 (20 up, 15 down); PMID 30770724, 32059976, 19208742, 19390991, 36288122, 33065236, 20201953, 27179776 and 24 more
- CCN4: ExTRI2 (3 up, 0 down); PMID 21376054, 33394970, 29689497
- CCN5: ExTRI2 (3 up, 2 down); PMID 29370782, 17308090, 21723256, 15798095
- CCNA1: ExTRI2; PMID 18027847
- CCNA2: ExTRI2 (13 up, 3 down); PMID 11546775, 15297603, 20596657, 29088849, 16982699, 28460455, 17024114, 31059711 and 11 more
- CCNB1: ExTRI2 (9 up, 2 down); PMID 20554189, 32363922, 28341744, 24574517, 29088849, 27144339, 28460455, 21287681 and 8 more
- CCND1: ExTRI2 (326 up, 36 down); PMID 38022728, 14576155, 31574243, 22393466, 32438621, 26437743, 17426454, 16387740 and 388 more
- CCND2: ExTRI2 (13 up, 2 down); PMID 19837876, 27328024, 16443763, 11704865, 30988120, 24434631, 37497684, 30755239 and 13 more
- CCND3: ExTRI2 (5 up, 0 down); PMID 12681445, 12244155, 21342756, 16815849, 29596872
- CCNE1: ExTRI2 (4 up, 0 down); PMID 34980127, 33116869, 28418919, 36744264, 28497372
- CCNL2: ExTRI2 (4 up, 1 down); PMID 15028555, 24155149, 32630532, 23846419, 19351775, 20354121, 28537766
- CCR1: ExTRI2 (4 up, 0 down); PMID 29212252, 12711332, 29285854
- CCR5: ExTRI2; PMID 24576401
- CCR7: ExTRI2 (10 up, 2 down); PMID 22718198, 26352871, 31504210, 32504246, 17223196, 20727912, 30614543
- CD14: ExTRI2 (3 up, 0 down); PMID 35101458, 25329163, 37237950
- CD151: ExTRI2; PMID 35144091
- CD163: ExTRI2; PMID 35258594
- CD19: ExTRI2; PMID 22546857, 36637517
- CD200 (CD200 molecule): ExTRI2; PMID 19457161
- CD24: ExTRI2; PMID 34712602
- CD274: ExTRI2 (137 up, 17 down); PMID 24624456, 26637667, 37350549, 33693450, 38058821, 36513141, 30873585, 36741914 and 126 more
- CD276: ExTRI2 (3 up, 0 down); PMID 36996321, 26149216
- CD38: ExTRI2 (2 up, 0 down); PMID 25175907
- CD40: ExTRI2 (5 up, 0 down); PMID 17660512, 32826337, 29461234, 12433678
- CD40LG: ExTRI2 (3 up, 1 down); PMID 28461568, 17459878, 29956071, 29461234, 24630975
- CD44: ExTRI2 (17 up, 1 down); PMID 21284870, 33445526, 33773562, 27569455, 34653679, 35981570, 20332231, 28442344 and 18 more
- CD69: ExTRI2; PMID 10898494
- CD70: ExTRI2; PMID 32320626
- CD83 (CD83 molecule): ExTRI2; PMID 20672290, 17724142
- CD86: ExTRI2 (2 up, 0 down); PMID 20672290, 37463943
- CDC25A: ExTRI2 (5 up, 0 down); PMID 16854822, 19784964, 24149576, 24349068, 19305144, 25397735, 30180991, 17483325
- CDC25B: ExTRI2; PMID 17554083, 14630392, 34478836
- CDC42: ExTRI2 (5 up, 0 down); PMID 31057403, 26631033, 22628301, 16424219, 32009420, 22126964, 10652265, 31126187 and 1 more
- CDC6: ExTRI2 (2 up, 0 down); PMID 20862710, 36725023
- CDH11: ExTRI2 (7 up, 0 down); PMID 26023079, 23916685, 33478523, 32508049, 32929367, 31829201, 9231812
- CDH2: ExTRI2 (28 up, 16 down); PMID 25149531, 28602980, 26509654, 25753414, 23912027, 35664796, 28410212, 34761338 and 44 more
- CDH5: ExTRI2 (5 up, 3 down); PMID 28450349, 35449134, 27362942, 37129607, 19946410, 30575440, 36055752, 32867826 and 2 more
- CDK1: ExTRI2 (13 up, 5 down); PMID 33093643, 21577208, 15842198, 21287681, 30520130, 33796458, 12391152, 27352860 and 15 more
- CDK16: ExTRI2; PMID 33932497
- CDK2: ExTRI2 (23 up, 3 down); PMID 36845966, 19103742, 34981457, 35035703, 18354084, 31768130, 22606274, 34896440 and 26 more
- CDK20: ExTRI2; PMID 25500144
- CDK4: ExTRI2 (21 up, 2 down); PMID 21398050, 36845966, 35880418, 29928328, 12950086, 34582363, 27708248, 27191497 and 27 more
- CDK5R1: ExTRI2; PMID 19356694, 36586552, 9744280, 15208659
- CDK6: ExTRI2 (6 up, 4 down); PMID 34981457, 34652691, 27708248, 28743112, 33537819, 30535442, 34572904, 35993954 and 3 more
- CDKN3: ExTRI2 (2 up, 0 down); PMID 36102493, 30628487
- CDX2: ExTRI2 (3 up, 0 down); PMID 25171776, 31190160, 20443907
- CEACAM1: ExTRI2 (2 up, 0 down); PMID 36694434, 31072323, 17071610
- CEACAM3: ExTRI2; PMID 9853557
- CEACAM6: ExTRI2; PMID 23021083
- CEBPA: ExTRI2 (7 up, 3 down); PMID 28894284, 29680740, 20194724, 26397153, 31452707, 35420998, 37513496, 29474930 and 3 more
- CEBPB: ExTRI2 (4 up, 2 down); PMID 25229239, 22004899, 18762812, 36513282, 31354713
- CEBPD (CCAAT enhancer binding protein delta): ExTRI2; PMID 30877761
- CEMIP: ExTRI2 (3 up, 2 down); PMID 33473125, 31949043, 26518873, 34156672, 37668818
- CENPM: ExTRI2; PMID 35130633
- CERS6: ExTRI2 (3 up, 0 down); PMID 34343636
- CFAP100: ExTRI2; PMID 37192300
- CFLAR: ExTRI2 (22 up, 5 down); PMID 11145953, 19956887, 17275920, 12592338, 18483303, 15297884, 16527514, 16211288 and 20 more
- CHAC1: ExTRI2; PMID 37772365
- CHAT: ExTRI2 (2 up, 0 down); PMID 27941337, 29242853, 30928478
- CHGA: ExTRI2 (4 up, 0 down); PMID 19651067, 19588205, 18549351, 37246623
- CHI3L1: ExTRI2 (4 up, 0 down); PMID 36615523, 35117647, 29729901, 21978279, 8255457, 21385870
- CHP1: ExTRI2; PMID 21118808, 17583407
- CHRM3: ExTRI2 (3 up, 0 down); PMID 30450012, 36614038
- CHRNA7: ExTRI2; PMID 35063770, 22546501, 32867826
- CHUK: ExTRI2 (7 up, 0 down); PMID 22290291, 23760490, 24990947, 29933047, 23188524, 15021910, 22676255, 27027448
- CIITA: ExTRI2; PMID 20824797
- CKS1BP7: ExTRI2; PMID 23321124, 24574749
- CLDN1: ExTRI2 (13 up, 12 down); PMID 30227306, 31467400, 37541622, 27376780, 31533100, 33042070, 37599236, 29524521 and 11 more
- CLDN11: ExTRI2 (2 up, 0 down); PMID 31551535, 36370150
- CLDN2: ExTRI2 (8 up, 2 down); PMID 34659262, 33419064, 32340376, 28057758, 16112666, 29187366, 27487982, 28608828 and 1 more
- CLDN3: ExTRI2 (5 up, 1 down); PMID 29949795, 22056142, 22544349, 28160565, 24069372
- CLDN5: ExTRI2 (5 up, 2 down); PMID 25281324, 34761338, 34874518, 35387719, 27873103, 29755115, 32404561, 32044521 and 2 more
- CLEC11A: ExTRI2 (2 up, 0 down); PMID 35655001
- CLEC1B: ExTRI2 (2 up, 0 down); PMID 30878262, 20154214
- CLEC4G: ExTRI2 (3 up, 0 down); PMID 36358719
- CLEC5A (C-type lectin domain containing 5A): ExTRI2; PMID 37708916
- CLK2: ExTRI2 (4 up, 0 down); PMID 20682768, 21329884, 20074525, 20085730
- CLOCK: ExTRI2; PMID 29884763, 35993204, 29588368, 37060338, 30026846, 35018792
- CLSPN: ExTRI2; PMID 27304189
- CLTC: ExTRI2; PMID 26771574
- CLU: ExTRI2 (5 up, 0 down); PMID 20501799, 23027041, 26988917, 34231342, 31376806
- CMPK2: ExTRI2; PMID 12829743
- CNKSR1: ExTRI2 (2 up, 0 down); PMID 27769899
- CNPY2: ExTRI2; PMID 33721832
- CNTF: ExTRI2; PMID 21622158
- COL10A1: ExTRI2; PMID 21367821
- COL11A1: ExTRI2; PMID 30975980
- COL11A2: ExTRI2 (3 up, 2 down); PMID 27398330, 24362251, 24508476, 27470347, 31874162
- COL1A1: ExTRI2 (6 up, 1 down); PMID 35786595, 36123596, 35842617, 35445030, 38197105, 34367983, 22911870, 33447425 and 3 more
- COL1A2: ExTRI2 (13 up, 1 down); PMID 18434090, 22581442, 14610066, 21858467, 33490184, 31202624, 17538965, 33823749
- COL2A1: ExTRI2 (2 up, 0 down); PMID 36222195, 33815660
- COL4A1: ExTRI2 (2 up, 0 down); PMID 32467996, 34500338, 37148312, 35532293
- COL4A2: ExTRI2 (2 up, 0 down); PMID 32467996, 34500338, 37148312, 35532293
- COL6A3 (collagen type VI alpha 3 chain): ExTRI2; PMID 37483811
- COL8A1: ExTRI2; PMID 33738288
- COP1: ExTRI2; PMID 29058777
- COPS5: ExTRI2 (3 up, 0 down); PMID 17914096, 21935931, 32994335
- COPS6: ExTRI2 (4 up, 0 down); PMID 23095642, 26318036, 30180991
- CORO1A: ExTRI2; PMID 26872540, 26275051
- COXFA4L2: ExTRI2; PMID 37841958
- CPB2: ExTRI2 (3 up, 0 down); PMID 15647842
- CPE: ExTRI2; PMID 23825125
- CREB1: ExTRI2 (26 up, 6 down); PMID 19356694, 29059172, 11753656, 21156158, 17276404, 35892714, 22004899, 30189852 and 39 more
- CREB3L3: ExTRI2; PMID 27507854
- CREB5: ExTRI2; PMID 36003063
- CRIP1: ExTRI2; PMID 34262130
- CRTC1: ExTRI2; PMID 20412774, 18762023
- CRTC2: ExTRI2 (2 up, 1 down); PMID 24944883, 22495310, 26438156
- CRYAB: ExTRI2 (2 up, 0 down); PMID 29588342, 30345917, 32377707
- CSF1: ExTRI2 (10 up, 2 down); PMID 19819979, 22678116, 15792809, 37709574, 26021873, 30201908, 29704232, 30519664 and 2 more
- CSF1R: ExTRI2 (2 up, 0 down); PMID 24651442, 31750010
- CSF2: ExTRI2 (5 up, 0 down); PMID 25161157, 30627910, 36219746, 12208854, 36168130, 34395254
- CSF2RB: ExTRI2; PMID 21220513
- CSF3: ExTRI2 (2 up, 0 down); PMID 25639867, 31836387
- CSGALNACT1: ExTRI2; PMID 30148873
- CSN3: ExTRI2 (2 up, 0 down); PMID 15509648
- CSNK1A1: ExTRI2 (2 up, 0 down); PMID 37149115, 25798617
- CSNK2A1: ExTRI2 (3 up, 0 down); PMID 29110225, 37391010
- CSTA: ExTRI2; PMID 36963524
- CSTB: ExTRI2; PMID 38187282
- CTCF: ExTRI2; PMID 18021171
- CTH: ExTRI2 (9 up, 0 down); PMID 24951966, 21504365, 22360859, 28396512, 31889183, 36047068
- CTHRC1: ExTRI2; PMID 35181621, 32319595
- CTLA4: ExTRI2; PMID 32203908
- CTNNB1: ExTRI2 (165 up, 37 down); PMID 25435199, 21506126, 23714193, 32399910, 27146881, 30268125, 22182447, 24631288 and 217 more
- CTSC: ExTRI2; PMID 30604866
- CTSH: ExTRI2; PMID 27913303
- CTSS: ExTRI2; PMID 27796714, 30185799
- CTTN: ExTRI2 (4 up, 0 down); PMID 25247763, 36852438, 19684620, 29051140, 25101856
- CUBN: ExTRI2; PMID 31737684
- CUX1: ExTRI2; PMID 20442202
- CX3CL1: ExTRI2 (3 up, 1 down); PMID 20798528, 24788416, 12729461
- CXCL1 (C-X-C motif chemokine ligand 1): ExTRI2 (7 up, 0 down); PMID 25301363, 34108444, 37058471, 37178415, 22162112
- CXCL10: ExTRI2 (21 up, 2 down); PMID 16282450, 21497908, 33478523, 19479051, 34205098, 21778255, 22904301, 35870165 and 12 more
- CXCL11: ExTRI2 (3 up, 0 down); PMID 34205098, 17274000
- CXCL12 (C-X-C motif chemokine ligand 12): ExTRI2 (15 up, 0 down); PMID 32386617, 38165566, 30989092, 29454793, 28191670, 37259219, 30899936, 37029408 and 6 more
- CXCL16: ExTRI2 (8 up, 1 down); PMID 17460049, 15890643, 30804103, 26707275, 25683115, 26844528, 34098198, 30996686
- CXCL2 (C-X-C motif chemokine ligand 2): ExTRI2 (5 up, 0 down); PMID 30034618, 25091621, 34363021
- CXCL3: ExTRI2 (9 up, 0 down); PMID 29642635, 24449419, 17714594, 21029417, 24033914, 37488474, 24634797
- CXCL5: ExTRI2 (4 up, 0 down); PMID 21029417, 20351091, 22162112, 36477408
- CXCL8: ExTRI2 (117 up, 15 down); PMID 16715132, 15161854, 28323848, 32988256, 25229003, 23831464, 27121053, 17121804 and 106 more
- CXCL9: ExTRI2 (4 up, 0 down); PMID 22676364, 34205098, 36284313, 17274000
- CXCR1: ExTRI2 (5 up, 0 down); PMID 18025257, 24133578, 11350788, 23576457
- CXCR2: ExTRI2 (4 up, 0 down); PMID 18025257, 11350788, 26364720
- CXCR3: ExTRI2 (4 up, 0 down); PMID 36474002, 27671108, 32753046, 30820808
- CXCR4: ExTRI2 (45 up, 7 down); PMID 17601710, 17072343, 28485797, 20869949, 23902739, 29341316, 25815363, 29453972 and 40 more
- CXCR6: ExTRI2 (2 up, 0 down); PMID 24286304, 23142594, 20122997
- CYBA: ExTRI2 (3 up, 0 down); PMID 21118808, 24363267, 15683718
- CYBB: ExTRI2 (20 up, 3 down); PMID 34790728, 22003059, 21512969, 31182989, 35390465, 31172470, 22144277, 34293347 and 13 more
